Urethane
Canis lupus familiaris, Comparative Toxicogenomics Database, MeSH D014520

Effects on cell and tissue processes:
- [Propranolol co-treated with Urethane] results in decreased regulation of blood pressure, in Blood Vessels (PMID 2900909)
- Urethane results in decreased regulation of blood pressure, in Blood Vessels (PMID 2900909)
- [Propranolol co-treated with Urethane] results in decreased regulation of heart rate, in Heart (PMID 2900909)
- Urethane results in increased regulation of heart rate, in Heart (PMID 2900909)
